VRK3 (vaccinia related kinase 3)
Signalling relations curated in SPIKE. Organism: Homo sapiens.

Interacts with: DSG1 (Y2H) [PMID 17145710]; TWF2 (Y2H) [PMID 17145710, 17353931]